Galactose metabolism in Ligilactobacillus salivarius (strain UCC118) (Lactobacillus salivarius)

Class: Carbohydrate metabolism

Member: Galactokinase, gene galK (LSL_0381), UniProt Q1WUZ4, EC 2.7.1.6
  alpha-D-galactose + ATP = alpha-D-galactose 1-phosphate + ADP + H(+) [RHEA:13553]
  Location: Cytoplasm
  Function: Catalyzes the transfer of the gamma-phosphate of ATP to D-galactose to form alpha-D-galactose-1-phosphate (Gal-1-P).
  Evidence for the pathway: by sequence model
Member: Galactose-1-phosphate uridylyltransferase, gene galT (LSL_0383), UniProt Q1WUZ2, EC 2.7.7.12
  alpha-D-galactose 1-phosphate + UDP-alpha-D-glucose = alpha-D-glucose 1-phosphate + UDP-alpha-D-galactose [RHEA:13989]
  Location: Cytoplasm
  Evidence for the pathway: by sequence model
